Cd200r2 (MGI:MGI:3042847)
GO-CAM causal activity model. Organism: Mus musculus.

Annotated activities:
- Cd200r2 has protein binding; input Cd200 [PMID 15274657]
- Cd200r2 has signaling receptor activity [PMID 15274657]
Other statements:
- Cd200r2 (located in external side of plasma membrane (part of blood; part of lymphocyte)) [PMID 15274657]
- Cd200r2 (located in external side of plasma membrane (part of bone marrow)) [PMID 15274657]
- Cd200r2 (located in external side of plasma membrane (part of spleen)) [PMID 15274657]
- Cd200r2 (located in external side of plasma membrane (part of thymus)) [PMID 15274657]